Olfr1413 (MGI:MGI:3031247)
Organism: Mus musculus
Type: Gene Ontology causal activity model

Annotated activities:
- Or9s23 acts causally upstream of or within G protein-coupled receptor signaling pathway [PMID 14611657]
- Or9s23 acts causally upstream of or within sensory perception of smell [PMID 14611657]
- Or9s23 has olfactory receptor activity [PMID 14611657]
Other statements:
- Or9s23 (located in membrane) [PMID 14611657]